Pathway figure: When Atrial Fibrillation Meets Alcoholic Liver Cirrhosis: Can Direct Oral Anticoagulants Bridge the Therapeutic Gap?
Paper: When Atrial Fibrillation Meets Alcoholic Liver Cirrhosis: Can Direct Oral Anticoagulants Bridge the Therapeutic Gap?. Iulia Cristina Marginean, et al. Biomedicines. 2026 Mar;14(3). PMC13024021, F5

Caption: Anticoagulation decision pathway in AF and cirrhosis
